methylenetetrahydromethanopterin dehydrogenase
EC 1.5.98.1
Class: Oxidoreductases > Acting on the CH-NH group of donors > With other, known, physiological acceptors
Systematic name: 5,10-methylenetetrahydromethanopterin:coenzyme-F420 oxidoreductase
Also called: N5,N10-methylenetetrahydromethanopterin dehydrogenase; 5,10-methylenetetrahydromethanopterin dehydrogenase

## Reaction
  5,10-methylenetetrahydromethanopterin + oxidized coenzyme F420 = 5,10-methenyltetrahydromethanopterin + reduced coenzyme F420

## Reactions in KEGG
  5,10-Methylenetetrahydromethanopterin + Coenzyme F420 + H+ <=> 5,10-Methenyltetrahydromethanopterin + Reduced coenzyme F420 (R04456)

## Substrates
  5,10-methylenetetrahydromethanopterin; oxidized coenzyme F420

## Products
  5,10-methenyltetrahydromethanopterin; reduced coenzyme F420

## Pathways
  Methane metabolism (map00680)
  Metabolic pathways (map01100)
  Microbial metabolism in diverse environments (map01120)

## Comment
  Coenzyme F420 is a 7,8-didemethyl-8-hydroxy-5-deazariboflavin derivative; methanopterin is a pterin analogue. The enzyme is involved in the formation of methane from CO2 in the methanogen Methanothermobacter thermautotrophicus.

## Orthologs
  methylenetetrahydromethanopterin dehydrogenase (mtd, K00319)

## History
  EC 1.5.98.1 created 1989 as EC 1.5.99.9, modified 2004, transferred 2014 to EC 1.5.98.1

## References
  Hartzell PL et al. Coenzyme F420 dependence of the methylenetetrahydromethanopterin dehydrogenase of Methanobacterium thermoautotrophicum. Biochem Biophys Res Commun 133:884-90 (1985) PMID:4084309
  te Brommelstroet BW et al. Purification and properties of 5,10-methylenetetrahydromethanopterin dehydrogenase and 5,10-methylenetetrahydromethanopterin reductase, two coenzyme F420-dependent enzymes, from Methanosarcina barkeri. Biochim Biophys Acta 1079:293-302 (1991) PMID:1911853
